Curated chemical-gene interactions, Comparative Toxicogenomics Database
Organism: Rattus norvegicus

Effects on cell and tissue processes:
- the compound inhibits the reaction [Triiodothyronine results in increased regulation of DNA-binding transcription factor activity], in Pituitary Gland, Cell Line, Tumor (PMID 21815645)

Compound: (4-(4-hydroxy-3-isopropyl-5-(4-nitrophenylethynyl)benzyl)-3,5-dimethylphenoxy)acetic acid (MeSH C461658)
